A lipid-related gene of Danio rerio (LIPID MAPS Proteome Database).

GO function: transferase activity (IEA)
GO process: lipopolysaccharide biosynthetic process (IEA)
Domains: Glycosyl transferase, family 25; Nucleotide-diphospho-sugar transferases

Together, these records describe colgalt2, collagen beta(1-O)galactosyltransferase 2 (Danio rerio).